Curated chemical-gene interactions, Comparative Toxicogenomics Database
Organism: Homo sapiens

The compound analog results in decreased activity of protein:
- KDR (PMID 22348123)

The compound analog results in decreased phosphorylation of protein:
- KDR (PMID 22348123)

Interactions in context:
- the compound analog inhibits the reaction [VEGFA protein results in increased phosphorylation of AKT1 protein] (PMID 22348123)
- [VEGFA protein co-treated with the compound analog] results in increased cleavage of CASP3 protein (PMID 22348123)
- the compound analog inhibits the reaction [VEGFA protein results in increased phosphorylation of KDR protein] (PMID 22348123)
- the compound analog inhibits the reaction [VEGFA protein results in increased phosphorylation of MAPK1 protein] (PMID 22348123)
- the compound analog inhibits the reaction [VEGFA protein results in increased phosphorylation of MAPK3 protein] (PMID 22348123)
- the compound analog inhibits the reaction [VEGFA protein results in increased phosphorylation of MTOR protein] (PMID 22348123)
- [VEGFA protein co-treated with the compound analog] results in increased cleavage of PARP1 protein (PMID 22348123)
- the compound analog inhibits the reaction [VEGFA protein results in increased phosphorylation of PTK2 protein] (PMID 22348123)
- the compound analog inhibits the reaction [VEGFA protein results in increased phosphorylation of RPS6KB1 protein] (PMID 22348123)
- the compound analog inhibits the reaction [VEGFA protein results in increased phosphorylation of SRC protein] (PMID 22348123)

Effects on cell and tissue processes:
- the compound analog results in increased apoptotic process, in Human Umbilical Vein Endothelial Cells (PMID 22348123)
- the compound analog inhibits the reaction [VEGFA protein results in increased cell migration], in Human Umbilical Vein Endothelial Cells (PMID 22348123)
- the compound analog results in increased cell migration, in Human Umbilical Vein Endothelial Cells (PMID 22348123)
- the compound analog inhibits the reaction [VEGFA protein results in increased cell population proliferation], in Human Umbilical Vein Endothelial Cells (PMID 22348123)
- the compound analog results in decreased cell population proliferation, in Human Umbilical Vein Endothelial Cells (PMID 22348123)
- the compound analog inhibits the reaction [VEGFA protein results in increased tube formation], in Human Umbilical Vein Endothelial Cells (PMID 22348123)

Compound: quercetin 4'-O-glucopyranoside (MeSH C110310)
